Relations of Homo sapiens SLC29A2 in Recon X, through Pathway Commons
These relations were computed from reaction records, so a cited paper may support only one of the underlying steps.

SLC29A2 catalyses a step that follows the step catalysed by ADA [PMID 10722669, 12381379, 12838422, 15016824]; AHCY [PMID 2596825, 10722669, 12590576, 12838422]; AHCYL2 [PMID 10722669, 12838422]; CDA [PMID 7923172, 8001985, 8422236, 10722669, 12838422, 14744791 and 1 more]; DPYD [PMID 1512248, 8221682, 12006583, 12838422]; FASN [PMID 1550832, 8438778, 10722669, 12838422]; HMGCR [PMID 9923963, 10722669, 11306702, 12838422]; MTAP [PMID 2543672, 3091600, 12006583, 12838422, 16000004]; NT5C [PMID 692402, 6778226, 12006583, 12838422]; NT5C2 [PMID 692402, 6778226, 8450671, 10722669, 11133996, 12006583 and 1 more]; NT5C3A [PMID 692402, 6778226, 10722669, 11795870, 12006583, 12838422]; NT5M [PMID 692402, 6778226, 12006583, 12838422]; PNP [PMID 6087295, 9305963, 10722669, 11278417, 12006583, 12838422 and 2 more]; RBAK [PMID 692402, 6778226, 12006583, 12838422]; RDH14 [PMID 692402, 6778226, 12006583, 12838422]; SLC28A2 [PMID 10722669, 12838422, 12856181]; SLC28A3 [PMID 10722669, 12838422, 12856181]; SLC29A1 [PMID 10722669, 12838422, 14607828]; SLC29A3 [PMID 2925670, 10722669, 12006583, 12838422, 15701636]; TYMP [PMID 718961, 7028324, 9693094, 12006583, 12838422]; UPP2 [PMID 6087295, 7488099, 9305963, 10722669, 11278417, 12006583 and 3 more].
SLC29A2 catalyses a step that precedes the step catalysed by ADA [PMID 9396714, 10722669, 12381379, 12838422, 15016824, 16221767 and 1 more]; ADK [PMID 10722669, 12838422]; AHCY [PMID 2596825, 10722669, 12590576, 12838422]; APRT [PMID 12006583, 12838422, 14674717, 15196008]; CDA [PMID 7923172, 8001985, 8422236, 10722669, 12838422, 14744791 and 1 more]; DPYD [PMID 1512248, 8221682, 12006583, 12838422]; FASN [PMID 1550832, 8438778, 10722669, 12838422]; GDA [PMID 10075721, 12006583, 12838422]; HMGCR [PMID 9923963, 10722669, 11306702, 12838422]; HPRT1 [PMID 3008106, 5767308, 6853490, 9132023, 12006583, 12838422 and 3 more]; NT5C [PMID 692402, 6778226, 12006583, 12838422]; NT5C2 [PMID 692402, 6778226, 12006583, 12838422]; NT5C3A [PMID 692402, 6778226, 12006583, 12838422]; NT5M [PMID 692402, 6778226, 12006583, 12838422]; PNP [PMID 6087295, 9305963, 10722669, 11278417, 12006583, 12838422 and 2 more]; RBAK [PMID 692402, 6778226, 12006583, 12838422]; RDH14 [PMID 692402, 6778226, 12006583, 12838422]; SLC28A2 [PMID 10722669, 12838422, 12856181]; SLC28A3 [PMID 10722669, 12838422, 12856181]; SLC29A1 [PMID 9693094, 10722669, 12838422, 14607828]; SLC29A3 [PMID 2925670, 9693094, 10722669, 12006583, 12838422, 15701636]; TK1 [PMID 9693094, 10722669, 12838422]; TK2 [PMID 9693094, 10722669, 12838422]; TYMP [PMID 718961, 7028324, 9693094, 10722669, 12006583, 12838422]; UCK1 [PMID 8812458, 10722669, 11306702, 12199906, 12838422].
SLC29A2 catalyses a step that precedes the step catalysed by UCK2 [PMID 8812458, 10722669, 11306702, 12199906, 12838422]; UPP2 [PMID 6087295, 7488099, 9305963, 10722669, 11278417, 12006583 and 3 more].
SLC29A2 controls transport of the chemical adenine [PMID 9478986, 12006583, 12838422]; adenosine [PMID 8986748, 9478986, 10722669, 12838422]; cytidine [PMID 8986748, 9478986, 10722669, 12838422]; cytosine [PMID 9478986, 12006583, 12838422]; guanine [PMID 9478986, 12006583, 12838422]; guanosine [PMID 8986748, 9478986, 10722669, 12838422]; hypoxanthine [PMID 9478986, 12006583, 12838422]; inosine [PMID 8986748, 9478986, 10722669, 12838422]; thymidine [PMID 8986748, 9478986, 9693094, 10722669, 12838422]; thymine [PMID 9478986, 12006583, 12838422]; uracil [PMID 9478986, 12006583, 12838422]; uridine [PMID 8986748, 9478986, 10722669, 12838422].